Metabolic Syndrome and Autophagy: Focus on HMGB1 Protein
Metabolic Syndrome and Autophagy: Focus on HMGB1 Protein. Vincenza Frisardi, et al. Front Cell Dev Biol. 2021;9:654913. PMC8072385, F2

The schematic interplay among HMBG1, autophagy, and Metabolic Syndrome. HMGB1, High mobility group box 1; c23, c46, c106, cysteine at 23, 46, 106 position; ROS, reactive oxygen species; BCN1, Beclin-1; ATG, autophagy-related genes; Neuroendocrine hormones F/S, fasting/starvation; mTOR, mammalian target of rapamycin; NF-κb, nuclear factor kappa-light-chain-enhancer of activated B cells; IL, interleukines; TNF-α, tumor necrosis factor-alpha; p53, protein 53; p73, protein 73; RB, retinoblastoma protein; Rel/Nf-κB, member of Rel/Nf-κB family; ER, estrogen receptor; C, caspases, non-canonical inflammasome; RAGE, advanced glycosylation end product-specific receptor; TLR2 and TLR4, Toll-like Receptor 2 and 4; TIM-3, T-cell immunoglobulin mucin-3; CXCR4, chemokine C-X-C motif receptor 4; Mac-1, macrophage-1 antigen; CD138, syndecan-1; CD24, cluster of differentiation 24; M, macrophages; IR, Insulin Resistance; AT, Adipose Tissue. HMGB1 functions as a Damage Associated Molecular Pattern (DAMP) protein in the extracellular space. A mixture of different HMBG1 isoforms (CH = reduced form; SH2: disulfide HMBG1, SH3 oxidized form) in the extracellular space activates different pathway signaling. As the disulfide HMBG1 is responsible for autophagy activation, which counteracts the metabolic consequences of MetS. During an overload of food nutrients, there is an increase in ROS. The oxidative environment modifies the Reduced/oxidized HMBG1 ratio, increasing the dysregulation in Insulin/mTOR signaling, which blocks the autophagy machinery. It follows an increased risk for the “unhealthy” obese to develop MetS complications due to an unbalance among the downstream IR pathway, chronic inflammatory pattern and inability to counteract metabolic derangements via autophagy machinery disruption. HMGB1 is an autophagic regulator that mediates stress response: in normal condition, cytosolic HMGB1 as BECN1-binding protein induces autophagy. Extracellular HMGB1 binds RAGE, which inhibits mTOR and promotes autophagy. In chronic obesity and switching from insulin-sensitive to IR state, change in oxidative environment modifies the HMBG1 activity altering its inducer role in autophagy. In the nucleus, HMBG1 interact with and enhances the activities of number of transcription factors, including p53, p73, RB, Rel/Nf-κB, and ER. Once released, HMBG1 binds to various receptors to activate DAMP signaling involved in multiple cellular processes. Inflammasomes are a cytosolic multiprotein complex formation that are recruited by external pathogen and/or internal stimuli. Chronic inflammasomes lead to chronic inflammatory status increasing the risk of clinical consequences of MetS. HMGB1 triggers C (Caspase-4/caspase-5) which are components of the “non-canonical inflammasome” with cytokines release and induction of pyroptosis (a kind of proinflammatory cell death combining features of both apoptosis and necrosis).

Possible Homo sapiens genes, matched automatically to the figure's text: REL, HMGB1, ATG5, CD24, MTOR
Possible Mus musculus genes, matched automatically to the figure's text: Rel, Sh2, Sh3, Hmgb1, Atg5, Mtor
